Organism: [Clostridium] scindens
EC: 1.1.1.395
Specific function: Involved in the multi-step bile acid 7alpha-dehydroxylation pathway that transforms primary bile acids to secondary bile acids in the human gut (PubMed:23836456, PubMed:16299351). Catalyzes the oxidation of C3-hydroxyl group of CoA conjugated bile acids generating a C3-oxo bile acid intermediate. Can use choloyl-CoA, chenodeoxycholoyl-CoA, deoxycholoyl-CoA, and lithocholoyl-CoA as substrates with similar efficiency. Highly prefers NAD over NADP as cosubstrate. Also catalyzes the reverse reactions; in vitro, the preferred direction of reaction depends on the pH. Has very little activity with unconjugated (non-CoA) bile acid substrates (PubMed:23836456).
Domains: adh_short (PF00106)

Associated metabolites
Bile acid

Pathways
bile acid biosynthesis

Gene Ontology
Biological process: bile acid biosynthetic process; protein homotetramerization; bile acid metabolic process; response to bile acid
Molecular function: bile acid binding; NAD+ binding; steroid dehydrogenase activity, acting on the CH-OH group of donors, NAD or NADP as acceptor

References
PMID 2254270, PMID 2376563, PMID 3170477, PMID 23836456

Protein: 3alpha-hydroxy bile acid-CoA-ester 3-dehydrogenase 2 (gene BAIA2, UniProt P19337, HMDBP12667); also called 3alpha-hydroxysteroid dehydrogenase 2, Bile acid-inducible protein BaiA2, 3alpha-HSDH 2